L-methionine biosynthesis via salvage pathway in Bacillus cereus (strain AH820)

Class: Amino-acid biosynthesis

Sub-pathway: S-methyl-5-thio-alpha-D-ribose 1-phosphate from S-methyl-5'-thioadenosine (hydrolase route)
Step 1 of 2: 5'-methylthioadenosine/S-adenosylhomocysteine nucleosidase, gene mtnN (BCAH820_4454), UniProt B7JP64, EC 3.2.2.9
  S-adenosyl-L-homocysteine + H2O = S-(5-deoxy-D-ribos-5-yl)-L-homocysteine + adenine [RHEA:17805]
  S-methyl-5'-thioadenosine + H2O = 5-(methylsulfanyl)-D-ribose + adenine [RHEA:13617]
  5'-deoxyadenosine + H2O => 5-deoxy-D-ribose + adenine [RHEA:29859]
  Function: Catalyzes the irreversible cleavage of the glycosidic bond in both 5'-methylthioadenosine (MTA) and S-adenosylhomocysteine (SAH/AdoHcy) to adenine and the corresponding thioribose, 5'-methylthioribose and S-ribosylhomocysteine, respectively. Also cleaves 5'-deoxyadenosine, a toxic by-product of radical S-adenosylmethionine (SAM) enzymes, into 5-deoxyribose and adenine.
  Evidence for the pathway: by sequence model
Step 2 of 2: Methylthioribose kinase, gene mtnK (BCAH820_4054), UniProt B7JL13, EC 2.7.1.100
  5-(methylsulfanyl)-D-ribose + ATP = 5-(methylsulfanyl)-alpha-D-ribose 1-phosphate + ADP + H(+) [RHEA:22312]
  Function: Catalyzes the phosphorylation of methylthioribose into methylthioribose-1-phosphate.
  Evidence for the pathway: by sequence model

Sub-pathway: L-methionine from S-methyl-5-thio-alpha-D-ribose 1-phosphate
Step 2 of 6: Methylthioribulose-1-phosphate dehydratase, gene mtnB (BCAH820_4059), UniProt B7JL18, EC 4.2.1.109
  5-(methylsulfanyl)-D-ribulose 1-phosphate = 5-methylsulfanyl-2,3-dioxopentyl phosphate + H2O [RHEA:15549]
  Cofactors: Zn(2+)
  Function: Catalyzes the dehydration of methylthioribulose-1-phosphate (MTRu-1-P) into 2,3-diketo-5-methylthiopentyl-1-phosphate (DK-MTP-1-P).
  Evidence for the pathway: by sequence model
Step 3 of 6: 2,3-diketo-5-methylthiopentyl-1-phosphate enolase, gene mtnW (BCAH820_4057), UniProt B7JL16, EC 5.3.2.5
  5-methylsulfanyl-2,3-dioxopentyl phosphate = 2-hydroxy-5-methylsulfanyl-3-oxopent-1-enyl phosphate [RHEA:18769]
  Cofactors: Mg(2+)
  Function: Catalyzes the enolization of 2,3-diketo-5-methylthiopentyl-1-phosphate (DK-MTP-1-P) into 2-hydroxy-3-keto-5-methylthiopentenyl-1-phosphate (HK-MTPenyl-1-P).
  Evidence for the pathway: by sequence model
Step 4 of 6: 2-hydroxy-3-keto-5-methylthiopentenyl-1-phosphate phosphatase, gene mtnX (BCAH820_4058), UniProt B7JL17, EC 3.1.3.87
  2-hydroxy-5-methylsulfanyl-3-oxopent-1-enyl phosphate + H2O = 1,2-dihydroxy-5-(methylsulfanyl)pent-1-en-3-one + phosphate [RHEA:14481]
  Function: Dephosphorylates 2-hydroxy-3-keto-5-methylthiopentenyl-1-phosphate (HK-MTPenyl-1-P) yielding 1,2-dihydroxy-3-keto-5-methylthiopentene (DHK-MTPene).
  Evidence for the pathway: by sequence model
